(1S)-1,25-dihydroxy-24-oxocalciol (cpd35518) in ModelSEED biochemistry

formula C27H42O4, charge 0, mass 430.626; SMILES C=C1/C(=C/C=C2\CCC[C@]3(C)[C@@H]([C@H](C)CCC(=O)C(C)(C)O)CC[C@@H]23)C[C@@H](O)C[C@@H]1O; InChIKey BWFQMABKLLTETH-UZEGMWDYSA-N

Synonyms: 1,25-dihydroxy-24-oxo-vitamin D3; 1,25-dihydroxy-24-oxocholecalciferol

MetaCyc CPD-15059

Formed in:
- O2 + 2 H+ + Calcitetrol + 2 Reduced-adrenal-ferredoxins <=> 2 H2O + 2 Oxidized-adrenal-ferredoxins + (1S)-1,25-dihydroxy-24-oxocalciol (rxn47412)
Consumed in:
- O2 + 2 H+ + 2 Reduced-adrenal-ferredoxins + (1S)-1,25-dihydroxy-24-oxocalciol <=> H2O + 2 Oxidized-adrenal-ferredoxins + (1S)-1,23,25-trihydroxy-24-oxocalciol (rxn40595, EC 1.14.15.16)